MNXR179503: RXN-773

Reaction: 6-deoxycathasterone + NADP(+) = campestanol + O2 + NADPH
Not balanced or not checked.

The same reaction in each source database:
- ModelSEED rxn30923 (RXN-773; reac_971): NADPH + O2 + Campestanol = NADP + 6-Deoxocathasterone
